Organism: Homo sapiens
Type: enzyme
EC: 2.7.1.1
Location: Mitochondrion outer membrane
General function: Involved in ATP binding
Domains: Hexokinase_1 (PF00349), Hexokinase_2 (PF03727)

## Reactions
reaction R00299 (experimental data)
reaction R00867 (experimental data)
reaction R01326 (experimental data)
reaction R01600 (experimental data)
reaction R01786 (experimental data)
reaction R01961 (experimental data)
reaction R03920 (experimental data)

## Associated metabolites
D-Glucose; D-Mannose; Inosine triphosphate; Sorbitol; Adenosine triphosphate; Mannose 6-phosphate; Glucosamine 6-phosphate; ADP; Glucose 6-phosphate; dADP; Glucosamine; Deoxyadenosine triphosphate; IDP; alpha-D-Glucose; beta-D-Glucose 6-phosphate; Beta-D-Fructose 6-phosphate; Sorbitol-6-phosphate; D-Galactose; D-Fructose

## Pathways
Amino sugar and nucleotide sugar metabolism (map00520); Butirosin and neomycin biosynthesis (map00524); Carbohydrate digestion and absorption (map04973); Fanconi-bickel syndrome (SMP00572); Fructose and mannose metabolism (map00051); Fructose-1,6-diphosphatase deficiency (SMP00562); Galactose metabolism (map00052); Glycogen Storage Disease Type 1A (GSD1A) or Von Gierke Disease (SMP00374); Glycogen synthetase deficiency (SMP00552); Glycogenosis, Type IA. Von gierke disease (SMP00581); Glycogenosis, Type IB (SMP00573); Glycogenosis, Type IC (SMP00574); Glycogenosis, Type III. Cori disease, Debrancher glycogenosis (SMP00553); Glycogenosis, Type IV. Amylopectinosis, Anderson disease (SMP00554); Glycogenosis, Type VI. Hers disease (SMP00555); Glycogenosis, Type VII. Tarui disease (SMP00531); Glycolysis / Gluconeogenesis (map00010); Glycolysis / Gluconeogenesis (map00010); Glycolysis / Gluconeogenesis (map00010); hexose metabolism; HIF-1 signaling pathway (map04066); Insulin signaling pathway (map04910); Mucopolysaccharidosis VI. Sly syndrome (SMP00556); Phosphoenolpyruvate carboxykinase deficiency 1 (PEPCK1) (SMP00560); Starch and Sucrose Metabolism (SMP00058); Starch and sucrose metabolism (map00500); Sucrase-isomaltase deficiency (SMP00557); Triosephosphate isomerase (SMP00563); Type II diabetes mellitus (map04930); Warburg Effect (SMP00654)

## Gene Ontology
Biological process: transmembrane transport; glycolysis; small molecule metabolic process; lactation; apoptotic mitochondrial changes; glucose transport; cellular glucose homeostasis; regulation of glucose import
Cellular component: cytosol; mitochondrial outer membrane
Function: catalytic activity; atp binding; phosphotransferase activity, alcohol group as acceptor; adenyl ribonucleotide binding; adenyl nucleotide binding; purine nucleoside binding; nucleoside binding; transferase activity, transferring phosphorus-containing groups; transferase activity; hexokinase activity; binding
Molecular function: glucose binding; fructokinase activity; ATP binding; glucokinase activity; mannokinase activity
Process: glucose catabolic process; metabolic process; hexose metabolic process; glycolysis; primary metabolic process; carbohydrate metabolic process; small molecule metabolic process; alcohol metabolic process; glucose metabolic process; monosaccharide metabolic process

## References
PMID 15489334, PMID 8250948, PMID 8786021, PMID 7518342, PMID 7883120, PMID 7883122, PMID 7883123

Protein: Hexokinase-2 (gene HK2, UniProt P52789, HMDBP00213, locus 2p13); also called HK II, Hexokinase type II, Muscle form hexokinase